Curated chemical-gene interactions, Comparative Toxicogenomics Database (part 64 of 72)
Organism: Homo sapiens

- [Gasoline results in increased abundance of [the compound co-treated with Polycyclic Aromatic Hydrocarbons]] which results in decreased expression of ZFP36L2 mRNA (PMID 29432896)
- [Air Pollutants results in increased abundance of the compound] which results in increased expression of ZFP41 mRNA (PMID 38156290)
- [Air Pollutants results in increased abundance of the compound] which affects the methylation of ZFP57 gene (PMID 35835166)
- [Air Pollutants results in increased abundance of the compound] which results in decreased expression of ZFP69 mRNA (PMID 37586242)
- [Air Pollutants results in increased abundance of the compound analog] which results in increased expression of ZFP69B mRNA (PMID 38156290)
- [Air Pollutants results in increased abundance of the compound] which results in increased expression of ZFP69B mRNA (PMID 38156290)
- [Air Pollutants results in increased abundance of the compound] which results in increased expression of ZFPL1 mRNA (PMID 38156290)
- [Air Pollutants results in increased abundance of the compound] which results in decreased expression of ZFPM2 mRNA (PMID 37586242)
- [Vehicle Emissions results in increased abundance of the compound] which results in increased expression of ZFY mRNA (PMID 36877189)
- [Air Pollutants results in increased abundance of the compound] which results in decreased expression of ZG16 mRNA (PMID 38200189)
- [Air Pollutants results in increased abundance of the compound] which results in decreased expression of ZG16B mRNA (PMID 38156290)
- [Air Pollutants results in increased abundance of the compound] which results in decreased expression of ZHX1 mRNA (PMID 37586242)
- [Air Pollutants results in increased abundance of the compound] which results in decreased expression of ZHX3 mRNA (PMID 38156290)
- [Air Pollutants results in increased abundance of the compound] which results in increased expression of ZIC5 mRNA (PMID 37586242)
- [Vehicle Emissions results in increased abundance of the compound] which results in increased expression of ZIK1 mRNA (PMID 36877189)
- [Air Pollutants results in increased abundance of the compound] which results in decreased expression of ZKSCAN4 mRNA (PMID 37586242)
- [Air Pollutants results in increased abundance of the compound] which results in increased expression of ZKSCAN8 mRNA (PMID 38156290)
- [Air Pollutants results in increased abundance of the compound] which results in increased expression of ZKSCAN8P1 mRNA (PMID 38156290)
- [[Gasoline co-treated with 1-Butanol] results in increased abundance of [the compound co-treated with Polycyclic Aromatic Hydrocarbons]] which results in increased expression of ZMAT3 mRNA (PMID 29432896)
- [Gasoline results in increased abundance of [the compound co-treated with Polycyclic Aromatic Hydrocarbons]] which results in increased expression of ZMAT3 mRNA (PMID 29432896)
- [Air Pollutants results in increased abundance of the compound] which results in decreased expression of ZMPSTE24 mRNA (PMID 37586242)
- [Air Pollutants results in increased abundance of the compound] which results in decreased expression of ZMYM1 mRNA (PMID 37586242)
- [Air Pollutants results in increased abundance of the compound] which results in decreased expression of ZMYM3 mRNA (PMID 38156290)
- [Air Pollutants results in increased abundance of the compound] which results in decreased expression of ZMYM4 mRNA (PMID 37586242)
- [Vehicle Emissions results in increased abundance of the compound] which results in increased expression of ZMYM6 mRNA (PMID 36877189)
- [Air Pollutants results in increased abundance of the compound analog] which results in decreased expression of ZMYND10 mRNA (PMID 38156290)
- [Air Pollutants results in increased abundance of the compound] which results in decreased expression of ZMYND10 mRNA (PMID 38156290)
- [Vehicle Emissions results in increased abundance of the compound] which results in increased expression of ZMYND11 mRNA (PMID 36877189)
- [Air Pollutants results in increased abundance of the compound analog] which results in decreased expression of ZMYND8 mRNA (PMID 38156290)
- [Air Pollutants results in increased abundance of the compound] which results in decreased expression of ZMYND8 mRNA (PMID 38156290)
- [Air Pollutants results in increased abundance of the compound] which results in decreased expression of ZNF112 mRNA (PMID 37586242)
- [Air Pollutants results in increased abundance of the compound] which results in increased expression of ZNF114 mRNA (PMID 38156290)
- [Air Pollutants results in increased abundance of the compound] which results in decreased expression of ZNF140 mRNA (PMID 37586242)
- [Air Pollutants results in increased abundance of the compound] which results in increased expression of ZNF140 mRNA (PMID 38156290)
- [Air Pollutants results in increased abundance of the compound] which results in increased expression of ZNF165 mRNA (PMID 38156290)
- [Vehicle Emissions results in increased abundance of the compound] which affects the expression of ZNF18 mRNA (PMID 36877189)
- [Air Pollutants results in increased abundance of the compound] which results in decreased expression of ZNF180 mRNA (PMID 37586242)
- [Air Pollutants results in increased abundance of the compound] which results in decreased expression of ZNF184 mRNA (PMID 37586242)
- [Air Pollutants results in increased abundance of the compound] which results in increased expression of ZNF185 mRNA (PMID 38156290)
- [[Gasoline co-treated with isobutyl alcohol] results in increased abundance of [the compound co-treated with Polycyclic Aromatic Hydrocarbons]] which results in increased expression of ZNF185 mRNA (PMID 29432896)
- [Gasoline results in increased abundance of [the compound co-treated with Polycyclic Aromatic Hydrocarbons]] which results in increased expression of ZNF185 mRNA (PMID 29432896)
- [Air Pollutants results in increased abundance of the compound] which results in decreased expression of ZNF189 mRNA (PMID 37586242)
- [Vehicle Emissions results in increased abundance of the compound] which results in increased expression of ZNF195 mRNA (PMID 36877189)
- [Air Pollutants results in increased abundance of the compound] which results in decreased expression of ZNF2 mRNA (PMID 37586242)
- [Air Pollutants results in increased abundance of the compound] which results in decreased expression of ZNF200 mRNA (PMID 37586242)
- [Air Pollutants results in increased abundance of the compound] which results in increased expression of ZNF202 mRNA (PMID 38156290)
- [Air Pollutants results in increased abundance of the compound] which results in increased expression of ZNF205 mRNA (PMID 38156290)
- [Air Pollutants results in increased abundance of the compound] which results in increased expression of ZNF213 mRNA (PMID 38156290)
- [Vehicle Emissions results in increased abundance of the compound] which results in decreased expression of ZNF215 mRNA (PMID 36877189)
- [Air Pollutants results in increased abundance of the compound] which results in decreased expression of ZNF217 mRNA (PMID 37586242)
- [Air Pollutants results in increased abundance of the compound] which results in decreased expression of ZNF219 mRNA (PMID 38156290)
- [Air Pollutants results in increased abundance of the compound] which results in decreased expression of ZNF22 mRNA (PMID 37586242)
- [[Gasoline co-treated with 1-Butanol] results in increased abundance of [the compound co-treated with Polycyclic Aromatic Hydrocarbons]] which results in decreased expression of ZNF22 mRNA (PMID 29432896)
- [[Gasoline co-treated with Ethanol] results in increased abundance of [the compound co-treated with Polycyclic Aromatic Hydrocarbons]] which results in decreased expression of ZNF22 mRNA (PMID 29432896)
- 2-methyl-2H-pyrazole-3-carboxylic acid (2-methyl-4-o-tolylazophenyl)amide inhibits the reaction [the compound results in increased expression of ZNF221 mRNA] (PMID 28655636)
- [Vehicle Emissions results in increased abundance of the compound] which results in increased expression of ZNF221 mRNA (PMID 36877189)
- [Vehicle Emissions results in increased abundance of the compound] which results in increased expression of ZNF227 mRNA (PMID 36877189)
- [Air Pollutants results in increased abundance of the compound] which results in increased expression of ZNF22-AS1 mRNA (PMID 38156290)
- 2-methyl-2H-pyrazole-3-carboxylic acid (2-methyl-4-o-tolylazophenyl)amide inhibits the reaction [the compound results in increased expression of ZNF23 mRNA] (PMID 28655636)
- [Air Pollutants results in increased abundance of the compound] which results in decreased expression of ZNF230-DT mRNA (PMID 38156290)
- [Air Pollutants results in increased abundance of the compound] which results in decreased expression of ZNF232 mRNA (PMID 37586242)
- [Air Pollutants results in increased abundance of the compound] which results in decreased expression of ZNF233 mRNA (PMID 38156290)
- [Air Pollutants results in increased abundance of the compound] which results in decreased expression of ZNF239 mRNA (PMID 37586242)
- [Air Pollutants results in increased abundance of the compound] which results in decreased expression of ZNF25 mRNA (PMID 37586242)
- 2-methyl-2H-pyrazole-3-carboxylic acid (2-methyl-4-o-tolylazophenyl)amide inhibits the reaction [the compound results in decreased expression of ZNF254 mRNA] (PMID 28655636)
- [Air Pollutants results in increased abundance of the compound] which results in decreased expression of ZNF260 mRNA (PMID 37586242)
- [Air Pollutants results in increased abundance of the compound] which results in increased expression of ZNF264 mRNA (PMID 38156290)
- [Vehicle Emissions results in increased abundance of the compound] which results in increased expression of ZNF266 mRNA (PMID 36877189)
- [Air Pollutants results in increased abundance of the compound] which results in decreased expression of ZNF267 mRNA (PMID 37586242)
- [Air Pollutants results in increased abundance of the compound] which results in decreased expression of ZNF268 mRNA (PMID 37586242)
- [Air Pollutants results in increased abundance of the compound] which results in decreased expression of ZNF271P mRNA (PMID 37586242)
- [Vehicle Emissions results in increased abundance of the compound] which results in increased expression of ZNF274 mRNA (PMID 36877189)
- [Vehicle Emissions results in increased abundance of the compound] which results in decreased expression of ZNF275 mRNA (PMID 36877189)
- [Air Pollutants results in increased abundance of the compound analog] which results in increased expression of ZNF280B mRNA (PMID 38156290)
- [Air Pollutants results in increased abundance of the compound] which results in increased expression of ZNF280B mRNA (PMID 38156290)
- [Air Pollutants results in increased abundance of the compound] which results in decreased expression of ZNF280C mRNA (PMID 37586242)
- [Air Pollutants results in increased abundance of the compound] which results in increased expression of ZNF280C mRNA (PMID 38156290)
- [Air Pollutants results in increased abundance of the compound] which results in decreased expression of ZNF281 mRNA (PMID 37586242)
- [Vehicle Emissions results in increased abundance of the compound] which results in decreased expression of ZNF281 mRNA (PMID 36877189)
- [Air Pollutants results in increased abundance of the compound] which results in decreased expression of ZNF284 mRNA (PMID 37586242)
- [Air Pollutants results in increased abundance of the compound] which results in decreased expression of ZNF285 mRNA (PMID 37586242)
- [Air Pollutants results in increased abundance of the compound analog] which results in increased expression of ZNF286A mRNA (PMID 38156290)
- [Air Pollutants results in increased abundance of the compound] which results in increased expression of ZNF286A mRNA (PMID 38156290)
- [Air Pollutants results in increased abundance of the compound] which results in increased expression of ZNF296 mRNA (PMID 37586242)
- [Air Pollutants results in increased abundance of the compound] which results in decreased expression of ZNF300 mRNA (PMID 37586242)
- [Air Pollutants results in increased abundance of the compound] which results in decreased expression of ZNF304 mRNA (PMID 37586242)
- [Air Pollutants results in increased abundance of the compound analog] which results in increased expression of ZNF311 mRNA (PMID 38156290)
- [Air Pollutants results in increased abundance of the compound] which results in increased expression of ZNF311 mRNA (PMID 38156290)
- [Air Pollutants results in increased abundance of the compound] which results in increased expression of ZNF316 mRNA (PMID 37586242, 38156290)
- 2-methyl-2H-pyrazole-3-carboxylic acid (2-methyl-4-o-tolylazophenyl)amide inhibits the reaction [the compound results in decreased expression of ZNF317 mRNA] (PMID 28655636)
- [[Gasoline co-treated with 1-Butanol] results in increased abundance of [the compound co-treated with Polycyclic Aromatic Hydrocarbons]] which results in decreased expression of ZNF318 mRNA (PMID 29432896)
- [Air Pollutants results in increased abundance of the compound] which results in increased expression of ZNF319 mRNA (PMID 38156290)
- [Air Pollutants results in increased abundance of the compound] which results in decreased expression of ZNF32 mRNA (PMID 37586242)
- [Air Pollutants results in increased abundance of the compound] which results in decreased expression of ZNF320 mRNA (PMID 37586242)
- [Vehicle Emissions results in increased abundance of the compound] which results in increased expression of ZNF320 mRNA (PMID 36877189)
- 2-methyl-2H-pyrazole-3-carboxylic acid (2-methyl-4-o-tolylazophenyl)amide inhibits the reaction [the compound results in decreased expression of ZNF321P mRNA] (PMID 28655636)
- [Air Pollutants results in increased abundance of the compound] which results in decreased expression of ZNF329 mRNA (PMID 37586242)
- [Air Pollutants results in increased abundance of the compound] which results in increased expression of ZNF329 mRNA (PMID 38156290)
- [Air Pollutants results in increased abundance of the compound] which results in increased expression of ZNF330 mRNA (PMID 38156290)
- [Air Pollutants results in increased abundance of the compound] which results in increased expression of ZNF331 mRNA (PMID 37586242)
- [Air Pollutants results in increased abundance of the compound] which results in increased expression of ZNF333 mRNA (PMID 38156290)
- 2-methyl-2H-pyrazole-3-carboxylic acid (2-methyl-4-o-tolylazophenyl)amide inhibits the reaction [the compound results in increased expression of ZNF337-AS1 mRNA] (PMID 28655636)
- [Air Pollutants results in increased abundance of the compound] which results in decreased expression of ZNF341 mRNA (PMID 38156290)
- [Air Pollutants results in increased abundance of the compound] which results in decreased expression of ZNF347 mRNA (PMID 37586242)
- [Air Pollutants results in increased abundance of the compound] which results in decreased expression of ZNF354A mRNA (PMID 37586242)
- [Air Pollutants results in increased abundance of the compound] which results in increased expression of ZNF354A mRNA (PMID 38156290)
- [Air Pollutants results in increased abundance of the compound] which results in increased expression of ZNF358 mRNA (PMID 37586242)
- [Air Pollutants results in increased abundance of the compound] which results in decreased expression of ZNF367 mRNA (PMID 37586242)
- [Air Pollutants results in increased abundance of the compound] which results in increased expression of ZNF382 mRNA (PMID 38156290)
- [Air Pollutants results in increased abundance of the compound analog] which results in decreased expression of ZNF385A mRNA (PMID 38156290)
- [Air Pollutants results in increased abundance of the compound] which results in decreased expression of ZNF385A mRNA (PMID 38156290)
- [Air Pollutants results in increased abundance of the compound] which results in increased expression of ZNF385A mRNA (PMID 37586242)
- [Air Pollutants results in increased abundance of the compound] which results in decreased expression of ZNF385D mRNA (PMID 38156290)
- [[Gasoline co-treated with 1-Butanol] results in increased abundance of [the compound co-treated with Polycyclic Aromatic Hydrocarbons]] which results in increased expression of ZNF394 mRNA (PMID 29432896)
- [Gasoline results in increased abundance of [the compound co-treated with Polycyclic Aromatic Hydrocarbons]] which results in increased expression of ZNF394 mRNA (PMID 29432896)
- [Air Pollutants results in increased abundance of the compound] which results in decreased expression of ZNF395 mRNA (PMID 38156290)
- [Gasoline results in increased abundance of [the compound co-treated with Polycyclic Aromatic Hydrocarbons]] which results in increased expression of ZNF395 mRNA (PMID 29432896)
- [Air Pollutants results in increased abundance of the compound] which results in decreased expression of ZNF404 mRNA (PMID 37586242)
- [Air Pollutants results in increased abundance of the compound] which results in decreased expression of ZNF407-AS1 mRNA (PMID 37586242)
- [[Vehicle Emissions results in increased abundance of the compound] which co-treated with Allergens] results in increased expression of ZNF41 mRNA (PMID 38851342)
- [Air Pollutants results in increased abundance of the compound] which results in decreased expression of ZNF410 mRNA (PMID 37586242)
- [Air Pollutants results in increased abundance of the compound] which results in increased expression of ZNF414 mRNA (PMID 37586242)
- [Air Pollutants results in increased abundance of the compound] which results in decreased expression of ZNF415 mRNA (PMID 37586242)
- [Air Pollutants results in increased abundance of the compound] which results in decreased expression of ZNF420 mRNA (PMID 37586242)
- [Air Pollutants results in increased abundance of the compound] which results in increased expression of ZNF420 mRNA (PMID 38156290)
- [Vehicle Emissions results in increased abundance of the compound] which results in increased expression of ZNF43 mRNA (PMID 36877189)
- [Air Pollutants results in increased abundance of the compound] which results in decreased expression of ZNF432 mRNA (PMID 37586242)
- [Vehicle Emissions results in increased abundance of the compound] which results in decreased expression of ZNF432 mRNA (PMID 36877189)
- [Air Pollutants results in increased abundance of the compound] which results in increased expression of ZNF433 mRNA (PMID 38156290)
- [Air Pollutants results in increased abundance of the compound analog] which results in decreased expression of ZNF433-AS1 mRNA (PMID 38156290)
- [Air Pollutants results in increased abundance of the compound] which results in decreased expression of ZNF438 mRNA (PMID 38156290)
- [Air Pollutants results in increased abundance of the compound] which results in increased expression of ZNF442 mRNA (PMID 38156290)
- [Air Pollutants results in increased abundance of the compound] which results in decreased expression of ZNF45 mRNA (PMID 37586242)
- [Air Pollutants results in increased abundance of the compound] which results in increased expression of ZNF460 mRNA (PMID 37586242)
- [Air Pollutants results in increased abundance of the compound] which results in increased expression of ZNF461 mRNA (PMID 38156290)
- [Air Pollutants results in increased abundance of the compound analog] which results in decreased expression of ZNF467 mRNA (PMID 38156290)
- [Air Pollutants results in increased abundance of the compound] which results in decreased expression of ZNF467 mRNA (PMID 38156290)
- [Air Pollutants results in increased abundance of the compound] which results in increased expression of ZNF467 mRNA (PMID 37586242)
- [Air Pollutants results in increased abundance of the compound] which results in decreased expression of ZNF468 mRNA (PMID 37586242)
- [Air Pollutants results in increased abundance of the compound analog] which results in increased expression of ZNF469 mRNA (PMID 38156290)
- [Air Pollutants results in increased abundance of the compound] which results in decreased expression of ZNF469 mRNA (PMID 37586242)
- [Air Pollutants results in increased abundance of the compound] which results in increased expression of ZNF469 mRNA (PMID 38156290)
- [Vehicle Emissions results in increased abundance of the compound] which results in decreased expression of ZNF469 mRNA (PMID 36877189)
- [Air Pollutants results in increased abundance of the compound] which results in increased expression of ZNF474 mRNA (PMID 37586242)
- 2-methyl-2H-pyrazole-3-carboxylic acid (2-methyl-4-o-tolylazophenyl)amide inhibits the reaction [the compound results in increased expression of ZNF484 mRNA] (PMID 28655636)
- [Air Pollutants results in increased abundance of the compound] which results in increased expression of ZNF484 mRNA (PMID 37586242)
- [Air Pollutants results in increased abundance of the compound] which results in decreased expression of ZNF488 mRNA (PMID 38156290)
- [Air Pollutants results in increased abundance of the compound] which results in increased expression of ZNF501 mRNA (PMID 38156290)
- [[Gasoline co-treated with 1-Butanol] results in increased abundance of [the compound co-treated with Polycyclic Aromatic Hydrocarbons]] which results in decreased expression of ZNF511 mRNA (PMID 29432896)
- [Vehicle Emissions results in increased abundance of the compound] which results in decreased expression of ZNF513 mRNA (PMID 36877189)
- [Air Pollutants results in increased abundance of the compound] which results in increased expression of ZNF514 mRNA (PMID 35653832)
- [Air Pollutants results in increased abundance of the compound] which results in increased expression of ZNF528 mRNA (PMID 37586242, 38156290)
- [Air Pollutants results in increased abundance of the compound analog] which results in increased expression of ZNF528-AS1 mRNA (PMID 38156290)
- [Air Pollutants results in increased abundance of the compound] which results in decreased expression of ZNF528-AS1 mRNA (PMID 38200189)
- [Air Pollutants results in increased abundance of the compound] which results in increased expression of ZNF528-AS1 mRNA (PMID 38156290)
- [Air Pollutants results in increased abundance of the compound analog] which results in increased expression of ZNF529 mRNA (PMID 38156290)
- [Air Pollutants results in increased abundance of the compound] which results in decreased expression of ZNF529 mRNA (PMID 37586242)
- [Air Pollutants results in increased abundance of the compound] which results in increased expression of ZNF529 mRNA (PMID 38156290)
- 2-methyl-2H-pyrazole-3-carboxylic acid (2-methyl-4-o-tolylazophenyl)amide inhibits the reaction [the compound results in increased expression of ZNF529-AS1 mRNA] (PMID 28655636)
- [Air Pollutants results in increased abundance of the compound] which results in decreased expression of ZNF542P mRNA (PMID 37586242)
- [Air Pollutants results in increased abundance of the compound] which results in increased expression of ZNF546 mRNA (PMID 38156290)
- [Air Pollutants results in increased abundance of the compound] which results in increased expression of ZNF547 mRNA (PMID 38156290)
- [Air Pollutants results in increased abundance of the compound] which results in increased expression of ZNF549 mRNA (PMID 37586242)
- [Gasoline results in increased abundance of [the compound co-treated with Polycyclic Aromatic Hydrocarbons]] which results in increased expression of ZNF549 mRNA (PMID 29432896)
- [Air Pollutants results in increased abundance of the compound] which results in decreased expression of ZNF552 mRNA (PMID 38156290)
- [Air Pollutants results in increased abundance of the compound] which results in increased expression of ZNF552 mRNA (PMID 37586242)
- [Air Pollutants results in increased abundance of the compound] which results in increased expression of ZNF556 mRNA (PMID 37586242)
- [Air Pollutants results in increased abundance of the compound] which results in increased expression of ZNF558 mRNA (PMID 38156290)
- [Vehicle Emissions results in increased abundance of the compound] which results in increased expression of ZNF561 mRNA (PMID 36877189)
- [Air Pollutants results in increased abundance of the compound] which affects the methylation of ZNF563 gene (PMID 29935799)
- [Air Pollutants results in increased abundance of the compound] which results in decreased expression of ZNF564 mRNA (PMID 37586242)
- [Air Pollutants results in increased abundance of the compound] which results in decreased expression of ZNF566 mRNA (PMID 37586242)
- [Air Pollutants results in increased abundance of the compound] which results in increased expression of ZNF568 mRNA (PMID 38156290)
- [Air Pollutants results in increased abundance of the compound] which results in decreased expression of ZNF575 mRNA (PMID 37586242)
- [Air Pollutants results in increased abundance of the compound] which results in decreased expression of ZNF580 mRNA (PMID 38156290)
- [Air Pollutants results in increased abundance of the compound] which results in decreased expression of ZNF582 mRNA (PMID 37586242)
- [Air Pollutants results in increased abundance of the compound] which results in increased expression of ZNF585A mRNA (PMID 38156290)
- [Air Pollutants results in increased abundance of the compound] which results in increased expression of ZNF585B mRNA (PMID 38156290)
- [Air Pollutants results in increased abundance of the compound] which results in increased expression of ZNF586 mRNA (PMID 35653832)
- [Air Pollutants results in increased abundance of the compound] which results in increased expression of ZNF598 mRNA (PMID 38156290)
- [[Gasoline co-treated with 1-Butanol] results in increased abundance of [the compound co-treated with Polycyclic Aromatic Hydrocarbons]] which results in increased expression of ZNF598 mRNA (PMID 29432896)
- [Gasoline results in increased abundance of [the compound co-treated with Polycyclic Aromatic Hydrocarbons]] which results in increased expression of ZNF598 mRNA (PMID 29432896)
- [Air Pollutants results in increased abundance of the compound] which results in increased expression of ZNF606 mRNA (PMID 38156290)
- [Air Pollutants results in increased abundance of the compound analog] which results in decreased expression of ZNF608 mRNA (PMID 38156290)
- [Air Pollutants results in increased abundance of the compound] which results in decreased expression of ZNF608 mRNA (PMID 38156290)
- [Vehicle Emissions results in increased abundance of the compound] which results in increased expression of ZNF615 mRNA (PMID 36877189)
- [Air Pollutants results in increased abundance of the compound] which results in decreased expression of ZNF618 mRNA (PMID 38156290)
- [Air Pollutants results in increased abundance of the compound] which results in increased expression of ZNF621 mRNA (PMID 38156290)
- [Air Pollutants results in increased abundance of the compound] which results in decreased expression of ZNF622 mRNA (PMID 37586242)
- [Air Pollutants results in increased abundance of the compound] which results in decreased expression of ZNF623 mRNA (PMID 37586242)
- [Air Pollutants results in increased abundance of the compound] which results in increased expression of ZNF623 mRNA (PMID 38156290)
- [Air Pollutants results in increased abundance of the compound analog] which results in decreased expression of ZNF628 mRNA (PMID 38156290)
- [Air Pollutants results in increased abundance of the compound] which results in decreased expression of ZNF639 mRNA (PMID 37586242)
- [Vehicle Emissions results in increased abundance of the compound] which results in increased expression of ZNF639 mRNA (PMID 36877189)
- [Air Pollutants results in increased abundance of the compound] which results in increased expression of ZNF641 mRNA (PMID 38156290)
- [[Vehicle Emissions results in increased abundance of the compound] which co-treated with Allergens] results in increased expression of ZNF648 mRNA (PMID 38851342)
- [Air Pollutants results in increased abundance of the compound] which results in decreased expression of ZNF654 mRNA (PMID 37586242)
- [Vehicle Emissions results in increased abundance of the compound] which results in increased expression of ZNF655 mRNA (PMID 36877189)
- [Air Pollutants results in increased abundance of the compound] which results in increased expression of ZNF667 mRNA (PMID 38156290)
- [Vehicle Emissions results in increased abundance of the compound] which results in decreased expression of ZNF668 mRNA (PMID 36877189)
- [Gasoline results in increased abundance of [the compound co-treated with Polycyclic Aromatic Hydrocarbons]] which results in decreased expression of ZNF669 mRNA (PMID 29432896)
- [[Gasoline co-treated with 1-Butanol] results in increased abundance of [the compound co-treated with Polycyclic Aromatic Hydrocarbons]] which results in decreased expression of ZNF672 mRNA (PMID 29432896)
- [[Gasoline co-treated with Ethanol] results in increased abundance of [the compound co-treated with Polycyclic Aromatic Hydrocarbons]] which results in decreased expression of ZNF672 mRNA (PMID 29432896)
- [Gasoline results in increased abundance of [the compound co-treated with Polycyclic Aromatic Hydrocarbons]] which results in decreased expression of ZNF672 mRNA (PMID 29432896)
- [Air Pollutants results in increased abundance of the compound analog] which results in increased expression of ZNF674 mRNA (PMID 38156290)
- [Air Pollutants results in increased abundance of the compound] which results in decreased expression of ZNF677 mRNA (PMID 37586242)
- [Vehicle Emissions results in increased abundance of the compound] which results in increased expression of ZNF678 mRNA (PMID 36877189)
- [Air Pollutants results in increased abundance of the compound] which results in increased expression of ZNF682 mRNA (PMID 38156290)
- [Air Pollutants results in increased abundance of the compound] which results in increased expression of ZNF683 mRNA (PMID 37586242)

Compound: Particulate Matter (MeSH D052638)
